Metabolic map of the l‐methionine synthesis pathway of E
Systemic intracellular analysis for balancing complex biosynthesis in a transcriptionally deregulated Escherichia coli
l‐Methionine producer. Claudia Harting, et al. Microb Biotechnol. 2024 Mar;17(3). PMC10963904, F3

Metabolic map of the l‐methionine synthesis pathway of E. coli DM2853, DM2853 metB, DM2853 grxA and DM2853 pspE with the intracellular metabolite concentration during cultivation measured by LC‐MS/MS. The last two data points in every curve represent the stationary phase. Black arrows depict wild type enzymatic reaction. Thick colored arrows depict overexpressed enzymatic reactions of the engineered E. coli strains. Dotted arrow indicates more than one enzymatic reaction. Red cross indicates knockout. Values represent arithmetic mean with standard error of biological triplicates. Lys: L‑lysine, NAcMet: N‐acetyl‐L‐methionine, Val: L‐valine, Leu: L‐leucine, Gly: L‐glycine, Ser: L‐serine, OAcSer: O‐acetyl‐L‐serine, Cys: L‑cysteine, GSH: reduced glutathione, GSSG: oxidized glutathione, Asp: L‐aspartate, HSer: L‐homoserine, Thr: L‐threonine, Ile: L‐isoleucine, HLan: L‑homolanthionine, Glu: L‑glutamate, OSHS: O‑succinyl‐L‐homoserine, Cysta: L‐cystathionine, HCys: L‐homocysteine, Met: L‐methionine, SAM: S‐adenosyl‐L‐methionine, MTA: methylthioadenosine, SAH: S‐adenosyl‐L‐ homocysteine, 3‑PG: 3‑phosphoglycerate, PEP: phosphoenolpyruvate, PYR: pyruvate, OAA: oxaloacetate, CIT: citrate, ICIT: isocitrate, 2‐OXO: 2‑oxoglutarate, SUCC‐CoA: succinyl‐coenzyme A, SUCC: succinate, FUM: fumarate, MAL: malate, MTHF: 5‐methyltetrahydrofolate, THF: Tetrahydrofolate, APS: adenosine phosphosulfate, PAPS: phosphoadenosine phosphosulfate, SSC: S‐sulfo‐L‐cysteine, HCN: hydrogen cyanide, HSCN: thiocyanate, ACET: acetate. pykAF encoding pyruvate kinase I+II, pyc encoding pyruvate carboxylase, metA encoding homoserine O‐succinyltransferase, metB encoding O‐succinylhomoserine lyase, metC encoding cystathionine β‐lyase, metH encoding cobalamin‐dependent methionine synthase, metK encoding methionine adenosyltransferase, aspC encoding aspartate aminotransferase, thrA encoding aspartate kinase I, asd encoding aspartate‐semialdehyde dehydrogenase, serA encoding phosphoglycerate dehydrogenase, serC encoding phosphoserine aminotransferase, serB encoding phosphoserine phosphatase, cysE encoding serine acetyltransferase, cysK encoding cysteine synthase A, cysM encoding cysteine synthase B, cysDN encoding sulfate adenylyltransferase, cysC encoding adenylyl‐sulfate kinase, cysH encoding phosphoadenosine phosphosulfate reductase, cysIJ encoding sulfite reductase, pspE encoding thiosulfate sulfurtransferase, grxA encoding reduced glutaredoxin 1, glyA encoding serine hydroxymethyltransferase, gcvT encoding aminomethyltransferase, gcvH encoding glycine cleavage system H protein, gcvP encoding glycine decarboxylase, metF encoding 5,10‐methylenetetrahydrofolate reductase

Automatic matches of the figure's words to Homo sapiens gene names (unchecked): THRA, MAL, CIT, TH
